MNXR117186: tRNA:pseudouridine-55 synthase

Reaction: a pseudouridine55 in tRNA (MNXM13186) = a uridine55 in tRNA (MNXM13189)
Mass and charge balanced.
EC numbers: 5.4.99.25 (tRNA pseudouridine(55) synthase)

The same reaction in each source database:
- MetaCyc RXN-11839: a uridine55 in tRNA => a pseudouridine55 in tRNA
- ModelSEED rxn22179 (tRNA:pseudouridine-55 synthase; Pus10; Pus4; RXN-11839.c; TruB; YNL292w (gene name); aCbf5; psi55 synthase; psi55 tRNA pseudouridine synthase; tRNA pseudouridine 55 synthase; tRNA pseudouridine55 synthase; tRNA psi55 synthase; tRNA-uridine54/55 uracil mutase; tRNA-uridine55 uracil mutase; tRNA:psi55 synthase; tRNA:psi55-synthase): tRNA-uridine55 = tRNA-pseudouridine55
